Curated chemical-gene interactions, Comparative Toxicogenomics Database (part 2 of 2)
Organism: Mus musculus

- [the compound co-treated with Aspartame] affects the expression of MINOS1 mRNA (PMID 23783067)
- [the compound co-treated with Sodium Glutamate] affects the expression of MINOS1 mRNA (PMID 23783067)
- [the compound co-treated with Sodium Glutamate co-treated with Aspartame] affects the expression of MINOS1 mRNA (PMID 23783067)
- [the compound co-treated with Aspartame] affects the expression of MRPL20 mRNA (PMID 23783067)
- [the compound co-treated with Sodium Glutamate] affects the expression of MRPL20 mRNA (PMID 23783067)
- [the compound co-treated with Sodium Glutamate co-treated with Aspartame] affects the expression of MRPL20 mRNA (PMID 23783067)
- [the compound co-treated with Aspartame] affects the expression of MRPL3 mRNA (PMID 23783067)
- [the compound co-treated with Sodium Glutamate] affects the expression of MRPL3 mRNA (PMID 23783067)
- [the compound co-treated with Sodium Glutamate co-treated with Aspartame] affects the expression of MRPL3 mRNA (PMID 23783067)
- [the compound co-treated with Aspartame] affects the expression of MRPS12 mRNA (PMID 23783067)
- [the compound co-treated with Sodium Glutamate] affects the expression of MRPS12 mRNA (PMID 23783067)
- [the compound co-treated with Sodium Glutamate co-treated with Aspartame] affects the expression of MRPS12 mRNA (PMID 23783067)
- [the compound co-treated with Aspartame] affects the expression of MRPS24 mRNA (PMID 23783067)
- [the compound co-treated with Sodium Glutamate] affects the expression of MRPS24 mRNA (PMID 23783067)
- [the compound co-treated with Sodium Glutamate co-treated with Aspartame] affects the expression of MRPS24 mRNA (PMID 23783067)
- [the compound co-treated with Aspartame] affects the expression of MRPS27 mRNA (PMID 23783067)
- [the compound co-treated with Sodium Glutamate] affects the expression of MRPS27 mRNA (PMID 23783067)
- [the compound co-treated with Sodium Glutamate co-treated with Aspartame] affects the expression of MRPS27 mRNA (PMID 23783067)
- [the compound co-treated with Aspartame] affects the expression of MRPS7 mRNA (PMID 23783067)
- [the compound co-treated with Sodium Glutamate] affects the expression of MRPS7 mRNA (PMID 23783067)
- [the compound co-treated with Sodium Glutamate co-treated with Aspartame] affects the expression of MRPS7 mRNA (PMID 23783067)
- [the compound co-treated with Aspartame] affects the expression of MTFP1 mRNA (PMID 23783067)
- [the compound co-treated with Sodium Glutamate] affects the expression of MTFP1 mRNA (PMID 23783067)
- [the compound co-treated with Sodium Glutamate co-treated with Aspartame] affects the expression of MTFP1 mRNA (PMID 23783067)
- [the compound co-treated with Sodium Glutamate co-treated with Aspartame] affects the expression of NCOR1 mRNA (PMID 23783067)
- [the compound co-treated with Aspartame] affects the expression of NDUFA12 mRNA (PMID 23783067)
- [the compound co-treated with Sodium Glutamate] affects the expression of NDUFA12 mRNA (PMID 23783067)
- [the compound co-treated with Sodium Glutamate co-treated with Aspartame] affects the expression of NDUFA12 mRNA (PMID 23783067)
- [the compound co-treated with Aspartame] affects the expression of NDUFA5 mRNA (PMID 23783067)
- [the compound co-treated with Sodium Glutamate] affects the expression of NDUFA5 mRNA (PMID 23783067)
- [the compound co-treated with Sodium Glutamate co-treated with Aspartame] affects the expression of NDUFA5 mRNA (PMID 23783067)
- [the compound co-treated with Aspartame] affects the expression of NDUFB10 mRNA (PMID 23783067)
- [the compound co-treated with Sodium Glutamate] affects the expression of NDUFB10 mRNA (PMID 23783067)
- [the compound co-treated with Sodium Glutamate co-treated with Aspartame] affects the expression of NDUFB10 mRNA (PMID 23783067)
- [the compound co-treated with Aspartame] affects the expression of NDUFB2 mRNA (PMID 23783067)
- [the compound co-treated with Sodium Glutamate] affects the expression of NDUFB2 mRNA (PMID 23783067)
- [the compound co-treated with Sodium Glutamate co-treated with Aspartame] affects the expression of NDUFB2 mRNA (PMID 23783067)
- [the compound co-treated with Aspartame] affects the expression of NDUFB6 mRNA (PMID 23783067)
- [the compound co-treated with Sodium Glutamate] affects the expression of NDUFB6 mRNA (PMID 23783067)
- [the compound co-treated with Sodium Glutamate co-treated with Aspartame] affects the expression of NDUFB6 mRNA (PMID 23783067)
- [the compound co-treated with Aspartame] affects the expression of NDUFS1 mRNA (PMID 23783067)
- [the compound co-treated with Sodium Glutamate] affects the expression of NDUFS1 mRNA (PMID 23783067)
- [the compound co-treated with Sodium Glutamate co-treated with Aspartame] affects the expression of NDUFS1 mRNA (PMID 23783067)
- [the compound co-treated with Aspartame] affects the expression of NDUFS6 mRNA (PMID 23783067)
- [the compound co-treated with Sodium Glutamate] affects the expression of NDUFS6 mRNA (PMID 23783067)
- [the compound co-treated with Sodium Glutamate co-treated with Aspartame] affects the expression of NDUFS6 mRNA (PMID 23783067)
- [the compound co-treated with Aspartame] affects the expression of NDUFV1 mRNA (PMID 23783067)
- [the compound co-treated with Sodium Glutamate] affects the expression of NDUFV1 mRNA (PMID 23783067)
- [the compound co-treated with Sodium Glutamate co-treated with Aspartame] affects the expression of NDUFV1 mRNA (PMID 23783067)
- [the compound co-treated with Sodium Glutamate co-treated with Aspartame] affects the expression of NF1 mRNA (PMID 23783067)
- [the compound co-treated with Sodium Glutamate co-treated with Aspartame] affects the expression of NOTCH1 mRNA (PMID 23783067)
- [the compound co-treated with Sodium Glutamate co-treated with Aspartame] affects the expression of NOX1 mRNA (PMID 23783067)
- [the compound co-treated with Sodium Glutamate co-treated with Aspartame] affects the expression of NR1I3 mRNA (PMID 23783067)
- [the compound co-treated with Sodium Glutamate co-treated with Aspartame] affects the expression of ONECUT1 mRNA (PMID 23783067)
- [the compound co-treated with Aspartame] affects the expression of PDHA2 mRNA (PMID 23783067)
- [the compound co-treated with Sodium Glutamate] affects the expression of PDHA2 mRNA (PMID 23783067)
- [the compound co-treated with Sodium Glutamate co-treated with Aspartame] affects the expression of PDHA2 mRNA (PMID 23783067)
- [the compound co-treated with Aspartame] affects the expression of PDHB mRNA (PMID 23783067)
- [the compound co-treated with Sodium Glutamate] affects the expression of PDHB mRNA (PMID 23783067)
- [the compound co-treated with Sodium Glutamate co-treated with Aspartame] affects the expression of PDHB mRNA (PMID 23783067)
- [the compound co-treated with Aspartame] affects the expression of PEX1 mRNA (PMID 23783067)
- [the compound co-treated with Sodium Glutamate] affects the expression of PEX1 mRNA (PMID 23783067)
- [the compound co-treated with Sodium Glutamate co-treated with Aspartame] affects the expression of PEX1 mRNA (PMID 23783067)
- [the compound co-treated with Aspartame] affects the expression of PEX11A mRNA (PMID 23783067)
- [the compound co-treated with Sodium Glutamate] affects the expression of PEX11A mRNA (PMID 23783067)
- [the compound co-treated with Sodium Glutamate co-treated with Aspartame] affects the expression of PEX11A mRNA (PMID 23783067)
- [the compound co-treated with Aspartame] affects the expression of PEX13 mRNA (PMID 23783067)
- [the compound co-treated with Sodium Glutamate] affects the expression of PEX13 mRNA (PMID 23783067)
- [the compound co-treated with Sodium Glutamate co-treated with Aspartame] affects the expression of PEX13 mRNA (PMID 23783067)
- [the compound co-treated with Aspartame] affects the expression of PEX5 mRNA (PMID 23783067)
- [the compound co-treated with Sodium Glutamate] affects the expression of PEX5 mRNA (PMID 23783067)
- [the compound co-treated with Sodium Glutamate co-treated with Aspartame] affects the expression of PEX5 mRNA (PMID 23783067)
- [the compound co-treated with Aspartame] affects the expression of PEX7 mRNA (PMID 23783067)
- [the compound co-treated with Sodium Glutamate] affects the expression of PEX7 mRNA (PMID 23783067)
- [the compound co-treated with Sodium Glutamate co-treated with Aspartame] affects the expression of PEX7 mRNA (PMID 23783067)
- [the compound co-treated with Aspartame] affects the expression of PFKFB2 mRNA (PMID 23783067)
- [the compound co-treated with Sodium Glutamate] affects the expression of PFKFB2 mRNA (PMID 23783067)
- [the compound co-treated with Sodium Glutamate co-treated with Aspartame] affects the expression of PFKFB2 mRNA (PMID 23783067)
- [the compound co-treated with Aspartame] affects the expression of PFKFB4 mRNA (PMID 23783067)
- [the compound co-treated with Sodium Glutamate] affects the expression of PFKFB4 mRNA (PMID 23783067)
- [the compound co-treated with Sodium Glutamate co-treated with Aspartame] affects the expression of PFKFB4 mRNA (PMID 23783067)
- [the compound co-treated with Sodium Glutamate co-treated with Aspartame] affects the expression of PLD2 mRNA (PMID 23783067)
- [the compound co-treated with Sodium Glutamate co-treated with Aspartame] affects the expression of PLXND1 mRNA (PMID 23783067)
- [the compound co-treated with Aspartame] affects the expression of POLG mRNA (PMID 23783067)
- [the compound co-treated with Sodium Glutamate] affects the expression of POLG mRNA (PMID 23783067)
- [the compound co-treated with Sodium Glutamate co-treated with Aspartame] affects the expression of POLG mRNA (PMID 23783067)
- [the compound co-treated with Aspartame] affects the expression of PPARA mRNA (PMID 23783067)
- [the compound co-treated with Sodium Glutamate] affects the expression of PPARA mRNA (PMID 23783067)
- [the compound co-treated with Sodium Glutamate co-treated with Aspartame] affects the expression of PPARA mRNA (PMID 23783067)
- [the compound co-treated with Sodium Glutamate co-treated with Aspartame] affects the expression of PPARD mRNA (PMID 23783067)
- [the compound co-treated with Sodium Glutamate co-treated with Aspartame] affects the expression of PPARG mRNA (PMID 23783067)
- [the compound co-treated with Aspartame] affects the expression of PPARGC1A mRNA (PMID 23783067)
- [the compound co-treated with Sodium Glutamate] affects the expression of PPARGC1A mRNA (PMID 23783067)
- [the compound co-treated with Sodium Glutamate co-treated with Aspartame] affects the expression of PPARGC1A mRNA (PMID 23783067)
- [the compound co-treated with Aspartame] affects the expression of PRDX5 mRNA (PMID 23783067)
- [the compound co-treated with Sodium Glutamate] affects the expression of PRDX5 mRNA (PMID 23783067)
- [the compound co-treated with Sodium Glutamate co-treated with Aspartame] affects the expression of PRDX5 mRNA (PMID 23783067)
- [the compound co-treated with Sodium Glutamate co-treated with Aspartame] affects the expression of ROCK1 mRNA (PMID 23783067)
- [the compound co-treated with Aspartame] affects the expression of S100A13 mRNA (PMID 23783067)
- [the compound co-treated with Sodium Glutamate] affects the expression of S100A13 mRNA (PMID 23783067)
- [the compound co-treated with Sodium Glutamate co-treated with Aspartame] affects the expression of S100A13 mRNA (PMID 23783067)
- [the compound co-treated with Aspartame] affects the expression of S100A8 mRNA (PMID 23783067)
- [the compound co-treated with Sodium Glutamate] affects the expression of S100A8 mRNA (PMID 23783067)
- [the compound co-treated with Sodium Glutamate co-treated with Aspartame] affects the expression of S100A8 mRNA (PMID 23783067)
- [the compound co-treated with Aspartame] affects the expression of SDHB mRNA (PMID 23783067)
- [the compound co-treated with Sodium Glutamate] affects the expression of SDHB mRNA (PMID 23783067)
- [the compound co-treated with Sodium Glutamate co-treated with Aspartame] affects the expression of SDHB mRNA (PMID 23783067)
- [the compound co-treated with Sodium Glutamate co-treated with Aspartame] affects the expression of SIRT1 mRNA (PMID 23783067)
- [the compound co-treated with Sodium Glutamate co-treated with Aspartame] affects the expression of SIRT2 mRNA (PMID 23783067)
- [the compound co-treated with Sodium Glutamate co-treated with Aspartame] affects the expression of SLC4A2 mRNA (PMID 23783067)
- [the compound co-treated with Aspartame] affects the expression of SLC8A1 mRNA (PMID 23783067)
- [the compound co-treated with Sodium Glutamate] affects the expression of SLC8A1 mRNA (PMID 23783067)
- [the compound co-treated with Sodium Glutamate co-treated with Aspartame] affects the expression of SLC8A1 mRNA (PMID 23783067)
- [the compound co-treated with Sodium Glutamate co-treated with Aspartame] affects the expression of SREBF2 mRNA (PMID 23783067)
- [the compound co-treated with Sodium Glutamate co-treated with Aspartame] affects the expression of STAT3 mRNA (PMID 23783067)
- [the compound co-treated with Aspartame] affects the expression of SURF1 mRNA (PMID 23783067)
- [the compound co-treated with Sodium Glutamate] affects the expression of SURF1 mRNA (PMID 23783067)
- [the compound co-treated with Sodium Glutamate co-treated with Aspartame] affects the expression of SURF1 mRNA (PMID 23783067)
- [the compound co-treated with Aspartame] affects the expression of TFAM mRNA (PMID 23783067)
- [the compound co-treated with Sodium Glutamate] affects the expression of TFAM mRNA (PMID 23783067)
- [the compound co-treated with Sodium Glutamate co-treated with Aspartame] affects the expression of TFAM mRNA (PMID 23783067)
- [the compound co-treated with Sodium Glutamate co-treated with Aspartame] affects the expression of THBS1 mRNA (PMID 23783067)
- [the compound co-treated with Aspartame] results in increased expression of TNF protein (PMID 23783067)
- [the compound co-treated with Sodium Glutamate] results in increased expression of TNF protein (PMID 23783067)
- [Sodium Glutamate co-treated with Aspartame] promotes the reaction [the compound results in increased expression of TNF protein] (PMID 23783067)
- [the compound co-treated with Aspartame] affects the expression of TRP53 mRNA (PMID 23783067)
- [the compound co-treated with Sodium Glutamate] affects the expression of TRP53 mRNA (PMID 23783067)
- [the compound co-treated with Sodium Glutamate co-treated with Aspartame] affects the expression of TRP53 mRNA (PMID 23783067)
- [the compound co-treated with Aspartame] affects the expression of TUFM mRNA (PMID 23783067)
- [the compound co-treated with Sodium Glutamate] affects the expression of TUFM mRNA (PMID 23783067)
- [the compound co-treated with Sodium Glutamate co-treated with Aspartame] affects the expression of TUFM mRNA (PMID 23783067)
- [the compound co-treated with Aspartame] affects the expression of UCP2 mRNA (PMID 23783067)
- [the compound co-treated with Sodium Glutamate] affects the expression of UCP2 mRNA (PMID 23783067)
- [the compound co-treated with Sodium Glutamate co-treated with Aspartame] affects the expression of UCP2 mRNA (PMID 23783067)
- [the compound co-treated with Aspartame] affects the expression of UQCR11 mRNA (PMID 23783067)
- [the compound co-treated with Sodium Glutamate] affects the expression of UQCR11 mRNA (PMID 23783067)
- [the compound co-treated with Sodium Glutamate co-treated with Aspartame] affects the expression of UQCR11 mRNA (PMID 23783067)
- [the compound co-treated with Sodium Glutamate co-treated with Aspartame] affects the expression of XDH mRNA (PMID 23783067)

Effects on cell and tissue processes:
- [the compound co-treated with Aspartame] results in increased cholesterol biosynthetic process, in Serum (PMID 23783067)
- [the compound co-treated with Sodium Glutamate] results in increased cholesterol biosynthetic process, in Serum (PMID 23783067)
- the compound results in increased cholesterol biosynthetic process, in Serum (PMID 23783067)
- [Sodium Glutamate co-treated with Aspartame] promotes the reaction [the compound results in increased cholesterol biosynthetic process], in Serum (PMID 23783067)
- [Aspartame co-treated with Sodium Glutamate] promotes the reaction [the compound results in increased triglyceride biosynthetic process], in Liver (PMID 23783067)
- [the compound co-treated with Aspartame] results in increased triglyceride biosynthetic process, in Liver (PMID 23783067)
- the compound results in increased triglyceride biosynthetic process, in Liver (PMID 23783067)
- Sodium Glutamate promotes the reaction [the compound results in increased triglyceride biosynthetic process], in Liver (PMID 23783067)

Compound: Fats, Unsaturated (MeSH D005224)
